Pathway: GMP biosynthesis
Organism: Prochlorococcus marinus (strain MIT 9215)

Class: Purine metabolism

Sub-pathway: GMP from XMP (L-Gln route)
Step 1 of 1: GMP synthase [glutamine-hydrolyzing], gene guaA (P9215_00351), UniProt A8G223, EC 6.3.5.2
  XMP + L-glutamine + ATP + H2O = GMP + L-glutamate + AMP + diphosphate + 2 H(+) [RHEA:11680]
  Function: Catalyzes the synthesis of GMP from XMP.
  Evidence for the pathway: by sequence model
